Isopentenyl diphosphate biosynthesis via DXP pathway in Psychrobacter cryohalolentis (strain ATCC BAA-1226 / DSM 17306 / VKM B-2378 / K5)

Class: Isoprenoid biosynthesis

Sub-pathway: isopentenyl diphosphate from 1-deoxy-D-xylulose 5-phosphate
Step 1 of 6: 1-deoxy-D-xylulose 5-phosphate reductoisomerase, gene dxr (Pcryo_1710), UniProt Q1QA16, EC 1.1.1.267
  1-deoxy-D-xylulose 5-phosphate + NADPH + H(+) => 2-C-methyl-D-erythritol 4-phosphate + NADP(+) [RHEA:13717]
  Cofactors: Mg(2+), Mn(2+)
  Function: Catalyzes the NADPH-dependent rearrangement and reduction of 1-deoxy-D-xylulose-5-phosphate (DXP) to 2-C-methyl-D-erythritol 4-phosphate (MEP).
  Evidence for the pathway: by sequence model
Step 2 of 6: 2-C-methyl-D-erythritol 4-phosphate cytidylyltransferase, gene ispD (Pcryo_1868), UniProt Q1Q9K8, EC 2.7.7.60
  2-C-methyl-D-erythritol 4-phosphate + CTP + H(+) = 4-CDP-2-C-methyl-D-erythritol + diphosphate [RHEA:13429]
  Evidence for the pathway: by sequence model
Step 3 of 6: 4-diphosphocytidyl-2-C-methyl-D-erythritol kinase, gene ispE (Pcryo_0186), UniProt Q1QED3, EC 2.7.1.148
  4-CDP-2-C-methyl-D-erythritol + ATP = 4-CDP-2-C-methyl-D-erythritol 2-phosphate + ADP + H(+) [RHEA:18437]
  Evidence for the pathway: by sequence model
Step 4 of 6: 2-C-methyl-D-erythritol 2,4-cyclodiphosphate synthase, gene ispF (Pcryo_1149), UniProt Q1QBM3, EC 4.6.1.12
  4-CDP-2-C-methyl-D-erythritol 2-phosphate = 2-C-methyl-D-erythritol 2,4-cyclic diphosphate + CMP [RHEA:23864]
  Cofactors: a divalent metal cation
  Evidence for the pathway: by sequence model
Step 5 of 6: 4-hydroxy-3-methylbut-2-en-1-yl diphosphate synthase (flavodoxin), gene ispG (Pcryo_0652), UniProt Q1QD18, EC 1.17.7.3
  (2E)-4-hydroxy-3-methylbut-2-enyl diphosphate + oxidized [flavodoxin] + H2O + 2 H(+) = 2-C-methyl-D-erythritol 2,4-cyclic diphosphate + reduced [flavodoxin] [RHEA:43604]
  Cofactors: [4Fe-4S] cluster
  Function: Converts 2C-methyl-D-erythritol 2,4-cyclodiphosphate (ME-2,4cPP) into 1-hydroxy-2-methyl-2-(E)-butenyl 4-diphosphate.
  Evidence for the pathway: by sequence model
Step 6 of 6: 4-hydroxy-3-methylbut-2-enyl diphosphate reductase, gene ispH (Pcryo_2002), UniProt Q1Q974, EC 1.17.7.4
  isopentenyl diphosphate + 2 oxidized [2Fe-2S]-[ferredoxin] + H2O = (2E)-4-hydroxy-3-methylbut-2-enyl diphosphate + 2 reduced [2Fe-2S]-[ferredoxin] + 2 H(+) [RHEA:24488]
  dimethylallyl diphosphate + 2 oxidized [2Fe-2S]-[ferredoxin] + H2O = (2E)-4-hydroxy-3-methylbut-2-enyl diphosphate + 2 reduced [2Fe-2S]-[ferredoxin] + 2 H(+) [RHEA:24825]
  Cofactors: [4Fe-4S] cluster
  Evidence for the pathway: by sequence model
